Peroxynitrous Acid
Oryctolagus cuniculus, Comparative Toxicogenomics Database, MeSH D030421

Interactions in context:
- Peroxynitrous Acid inhibits the reaction [Zinc binds to MT2 protein] (PMID 15182356)
